Complex: Chromosomal passenger complex, mitotic variant
Organism: Drosophila melanogaster
Complex Portal accession: CPX-8069

Serine/threonine kinase complex which ensures chromosome bi-orientation on the mitotic spindle during metaphase by phosphorylating multiple kinetochore components. It destabilizes monopolar attachments by phosphorylating key proteins at the kinetophore. The chromosomal passenger complex (CPC) regulates chromosome segregation and cytokinesis.

Gene Ontology: chromosome passenger complex (GO:0032133); mitotic cytokinesis (GO:0000281); protein serine/threonine kinase activity (GO:0004674); mitotic spindle midzone assembly (GO:0051256); mitotic sister chromatid segregation (GO:0000070)

Components:
1. Incenp (UniProt Q7JRJ9)
2. Det (UniProt Q9VEM2)
3. aurB (Aurora kinase B, UniProt Q9VKN7)
4. borr (Borealin, UniProt Q9VLD6)

EC: 2.7.11.1
Rhea reactions: RHEA:46608, RHEA:17989
Evidence: biological system reconstruction evidence based on inference from background scientific knowledge used in manual assertion (ECO:0005547)
References: PMID 25798441